Excitatory amino acid transporter 4 (gene SLC1A6, UniProt P48664, HMDBP03267, locus 19p13.12); also called Sodium-dependent glutamate/aspartate transporter, Solute carrier family 1 member 6

Organism: Homo sapiens
Location: Membrane; Multi-pass membrane protein
General function: Involved in sodium:dicarboxylate symporter activity
Specific function: Transports L-glutamate and also L- and D-aspartate. Seems to act as a symport by cotransporting sodium
Domains: SDF (PF00375)

Associated metabolites:
Sodium; L-Glutamic acid (PMID 17139284, 17016423, 9224806, 9838098)

Gene Ontology:
Component: cell part; membrane
Function: transporter activity; transmembrane transporter activity; substrate-specific transmembrane transporter activity; sodium:dicarboxylate symporter activity; dicarboxylic acid transmembrane transporter activity; carboxylic acid transmembrane transporter activity; organic acid transmembrane transporter activity
Process: establishment of localization; transport; organic acid transport; carboxylic acid transport; dicarboxylic acid transport

References:
PMID 15057824, PMID 7791878